MNXR100278: DM glu5sa

Reaction: L-glutamate 5-semialdehyde [side 1] = L-glutamate 5-semialdehyde [side 2]
Mass and charge balanced. Transport between compartments.
Compounds:
- L-glutamate 5-semialdehyde (MNXM1093051; chebi:58066), C5H9NO3, charge 0, SMILES [NH3+][C@@H](CCC=O)C(=O)[O-]

The same reaction in each source database:
- BiGG DM_glu5sa_m (DM glu5sa): L-Glutamate 5-semialdehyde [model boundary] = L-Glutamate 5-semialdehyde [mitochondrion]
- BiGG GLU5SAtmc (Glutamate semi-aldehyde transport, mitochondrial): L-Glutamate 5-semialdehyde [cytosol] = L-Glutamate 5-semialdehyde [mitochondrion]
- VMH GLU5SAtmc: L-Glutamate 5-semialdehyde [mitochondrion] => L-Glutamate 5-semialdehyde [cytosol]
